SoxR regulon
Azospirillum sp. B510, RegPrecise 3

Biological process: Superoxide stress response
Effector: Paraquat
Regulator family: MerR
Regulator locus tag: AZL_e00030
Regulog: SoxR - Rhodospirillales
Regulator type: Transcription factor
Regulation mode: activator (repressor)
Size: 1 genes in 1 operons
Method: comparative genomics reconstruction; positions are relative to the first gene's start codon

Regulated operons:
- COG3448. Site: ACCTCAAGTTCGGTTGAGGT at -85 (score 6.4). Genes: COG3448 (AZL_e00020): CBS-domain-containing membrane protein.
